Organism: Homo sapiens
Source: miRTarBase
Content: experimentally tested microRNA to target interactions; genes are those of the organism named

Weak evidence from HITS-CLIP, PMID 19536157 (19):
ZNF182, TMPRSS4, TNFAIP8, ENTPD4, CCDC59, TMEM151A, FIG4, ESCO1, TGFBI, SNX20, MSH3, SLC39A11, RHOH, ACOX1, RAB10, MS4A1, TMEM178B, MGAT5B, DPYSL5

Weak evidence from HITS-CLIP, PMID 21572407 (2):
- DNAJB13 (DnaJ heat shock protein family (Hsp40) member B13)
- XPO5 (exportin 5)

Weak evidence from HITS-CLIP, PMID 23313552 (15):
- APEX2 (apurinic/apyrimidinic endodeoxyribonuclease 2)
- AS3MT (arsenite methyltransferase)
- C3 (complement C3)
- CENPM (centromere protein M)
- KLHL30 (kelch like family member 30)
- MOG (myelin oligodendrocyte glycoprotein)
- PLCXD1 (phosphatidylinositol specific phospholipase C X domain containing 1)
- PSMB9 (proteasome 20S subunit beta 9)
- QPCTL (glutaminyl-peptide cyclotransferase like)
- RNASEH2B (ribonuclease H2 subunit B)
- RPL35 (ribosomal protein L35)
- STX16 (syntaxin 16)
- TMCO1 (transmembrane and coiled-coil domains 1)
- UBE2V2 (ubiquitin conjugating enzyme E2 V2)
- ZNF417 (zinc finger protein 417)

Weak evidence from HITS-CLIP, PMID 23824327 (148):
- A2ML1 (alpha-2-macroglobulin like 1)
- ABCC12 (ATP binding cassette subfamily C member 12)
- ADM2 (adrenomedullin 2)
- AFG2A (AAA ATPase AFG2A)
- AGAP9 (ArfGAP with GTPase domain, ankyrin repeat and PH domain 9)
- AGTPBP1 (ATP/GTP binding carboxypeptidase 1)
- AKR7A2 (aldo-keto reductase family 7 member A2)
- ALG1 (ALG1 chitobiosyldiphosphodolichol beta-mannosyltransferase)
- AQR (aquarius intron-binding spliceosomal factor)
- ARSK (arylsulfatase family member K)
- ATF7IP (activating transcription factor 7 interacting protein)
- BET1L (Bet1 golgi vesicular membrane trafficking protein like)
- BMPR1A (bone morphogenetic protein receptor type 1A)
- BMPR2 (bone morphogenetic protein receptor type 2)
- BPTF (bromodomain PHD finger transcription factor)
- CCDC93 (CCC complex scaffolding subunit CCDC93)
- CD84 (CD84 molecule)
- CDK9 (cyclin dependent kinase 9)
- CDNF (cerebral dopamine neurotrophic factor)
- CLK4 (CDC like kinase 4)
- CMBL (carboxymethylenebutenolidase homolog)
- CPXM2 (carboxypeptidase X, M14 family member 2)
- CRK (CRK proto-oncogene, adaptor protein)
- CTCFL (CCCTC-binding factor like)
- CTNS (cystinosin, lysosomal cystine transporter)
- CYB5D1 (cytochrome b5 domain containing 1)
- DFFA (DNA fragmentation factor subunit alpha)
- DHTKD1 (dehydrogenase E1 and transketolase domain containing 1)
- DNASE2 (deoxyribonuclease 2, lysosomal)
- EMCN (endomucin)
- EXO5 (exonuclease 5)
- FADS1 (fatty acid desaturase 1)
- FAM20B (FAM20B glycosaminoglycan xylosylkinase)
- FAM229B (family with sequence similarity 229 member B)
- FANCA (FA complementation group A)
- FFAR2 (free fatty acid receptor 2)
- FITM2 (fat storage inducing transmembrane protein 2)
- FKBP9 (FKBP prolyl isomerase 9)
- GK5 (glycerol kinase 5)
- GNPNAT1 (glucosamine-phosphate N-acetyltransferase 1)
- GPR155 (G protein-coupled receptor 155)
- GPR55 (G protein-coupled receptor 55)
- GSK3B (glycogen synthase kinase 3 beta)
- HIF1AN (hypoxia inducible factor 1 subunit alpha inhibitor)
- HYPK (huntingtin interacting protein K)
- ICA1L (islet cell autoantigen 1 like)
- IDE (insulin degrading enzyme)
- IGSF6 (immunoglobulin superfamily member 6)
- IL23R (interleukin 23 receptor)
- IMP4 (IMP U3 small nucleolar ribonucleoprotein 4)
- INO80 (INO80 complex ATPase subunit)
- IVD (isovaleryl-CoA dehydrogenase)
- IYD (iodotyrosine deiodinase)
- KAT7 (lysine acetyltransferase 7)
- KCNK16 (potassium two pore domain channel subfamily K member 16)
- KDM2B (lysine demethylase 2B)
- KPNA2 (karyopherin subunit alpha 2)
- L2HGDH (L-2-hydroxyglutarate dehydrogenase)
- LILRA2 (leukocyte immunoglobulin like receptor A2)
- LRP10 (LDL receptor related protein 10)
- LRRC3C (leucine rich repeat containing 3C)
- LRRD1 (leucine rich repeats and death domain containing 1)
- MAPK6 (mitogen-activated protein kinase 6)
- MEAF6 (MYST/Esa1 associated factor 6)
- MICA (MHC class I polypeptide-related sequence A)
- MPPE1 (metallophosphoesterase 1)
- MRNIP (MRN complex interacting protein)
- MRPL17 (mitochondrial ribosomal protein L17)
- MSX2 (msh homeobox 2)
- MTA3 (metastasis associated 1 family member 3)
- MTO1 (mitochondrial tRNA translation optimization 1)
- MYLK3 (myosin light chain kinase 3)
- MYOZ2 (myozenin 2)
- NOM1 (nucleolar protein with MIF4G domain 1)
- NYAP2 (neuronal tyrosine-phosphorylated phosphoinositide-3-kinase adaptor 2)
- ORAI2 (ORAI calcium release-activated calcium modulator 2)
- PANK3 (pantothenate kinase 3)
- PARD6B (par-6 family cell polarity regulator beta)
- PDE6A (phosphodiesterase 6A)
- PDP2 (pyruvate dehydrogenase phosphatase catalytic subunit 2)
- PEX26 (peroxisomal biogenesis factor 26)
- PGBD4 (piggyBac transposable element derived 4)
- PHAX (phosphorylated adaptor for RNA export)
- PLA2G12A (phospholipase A2 group XIIA)
- PLAAT3 (phospholipase A and acyltransferase 3)
- POFUT4 (protein O-fucosyltransferase 4)
- POGLUT3 (protein O-glucosyltransferase 3)
- PPM1K (protein phosphatase, Mg2+/Mn2+ dependent 1K)
- PRR11 (proline rich 11)
- PTGR2 (prostaglandin reductase 2)
- RAB11FIP1 (RAB11 family interacting protein 1)
- RACGAP1 (Rac GTPase activating protein 1)
- RAD51L3-RFFL (RAD51L3-RFFL readthrough)
- RAP2B (RAP2B, member of RAS oncogene family)
- RAPGEF1 (Rap guanine nucleotide exchange factor 1)
- RFFL (ring finger and FYVE like domain containing E3 ubiquitin protein ligase)
- RNF115 (ring finger protein 115)
- RNF19B (ring finger protein 19B)
- RPS15A (ribosomal protein S15a)
- RTTN (rotatin)
- SELPLG (selectin P ligand)
- SEMA5A (semaphorin 5A)
- SERF2 (small EDRK-rich factor 2)
- SF3A1 (splicing factor 3a subunit 1)
- SLC15A2 (solute carrier family 15 member 2)
- SLC19A3 (solute carrier family 19 member 3)
- SLC25A33 (solute carrier family 25 member 33)
- SLC38A9 (solute carrier family 38 member 9)
- SLC9A8 (solute carrier family 9 member A8)
- SLU7 (spliceosome associated SLU7)
- SNTB2 (syntrophin beta 2)
- SOX7 (SRY-box transcription factor 7)
- SPATA21 (spermatogenesis associated 21)
- SRSF7 (serine and arginine rich splicing factor 7)
- SSTR2 (somatostatin receptor 2)
- STEEP1 (STING1 ER exit protein 1)
- SYNPO2L (synaptopodin 2 like)
- TAOK1 (TAO kinase 1)
- TBCA (tubulin folding cofactor A)
- TCEANC2 (transcription elongation factor A N-terminal and central domain containing 2)
- TMEM168 (transmembrane protein 168)
- TRIM65 (tripartite motif containing 65)
- TSHZ2 (teashirt zinc finger homeobox 2)
- TTLL12 (tubulin tyrosine ligase like 12)
- TXNL1 (thioredoxin like 1)
- UBXN2A (UBX domain protein 2A)
- UGGT1 (UDP-glucose glycoprotein glucosyltransferase 1)
- UROS (uroporphyrinogen III synthase)
- USHBP1 (USH1 protein network component harmonin binding protein 1)
- USP14 (ubiquitin specific peptidase 14)
- VHL (von Hippel-Lindau tumor suppressor)
- VPS41 (VPS41 subunit of HOPS complex)
- WDR12 (WD repeat domain 12)
- WIPF3 (WAS/WASL interacting protein family member 3)
- WWC1 (WW and C2 domain containing 1)
- ZNF135 (zinc finger protein 135)
- ZNF320 (zinc finger protein 320)
- ZNF329 (zinc finger protein 329)
- ZNF546 (zinc finger protein 546)
- ZNF551 (zinc finger protein 551)
- ZNF566 (zinc finger protein 566)
- ZNF621 (zinc finger protein 621)
- ZNF660 (zinc finger protein 660)
- ZNF724 (zinc finger protein 724)
- ZNF793 (zinc finger protein 793)
- ZNF799 (zinc finger protein 799)
- ZNF8 (zinc finger protein 8)
- ZNF829 (zinc finger protein 829)

Weak evidence from HITS-CLIP, PMID 24906430 (3):
POM121L7P, SYAP1, RASSF4

Weak evidence from HITS-CLIP, PMID 27418678 (2):
MIEF1, MRO

Weak evidence from HITS-CLIP, PMID 28735896 (1):
ERC1

Weak evidence from PAR-CLIP, PMID 20371350 (1):
OIP5

Weak evidence from PAR-CLIP, PMID 21572407 (3):
EIF1AX, SAMD5, GDE1

Weak evidence from PAR-CLIP, PMID 22012620 (7):
FSIP2, SULT1B1, BAK1, EFNA5, MLEC, PLXNA4, IL17REL

Weak evidence from PAR-CLIP, PMID 22100165 (1):
HOOK3

Weak evidence from PAR-CLIP, PMID 22291592 (1):
NALF2

Weak evidence from PAR-CLIP, PMID 23446348 (1):
- SMUG1 (single-strand-selective monofunctional uracil-DNA glycosylase 1)

Weak evidence from PAR-CLIP, PMID 23592263 (8):
- CABP4 (calcium binding protein 4)
- FEM1A (fem-1 homolog A)
- PPIF (peptidylprolyl isomerase F)
- RAB2A (RAB2A, member RAS oncogene family)
- REL (REL proto-oncogene, NF-kB subunit)
- SIX4 (SIX homeobox 4)
- STX6 (syntaxin 6)
- URM1 (ubiquitin related modifier 1)

Weak evidence from PAR-CLIP, PMID 23708386 (1):
- HEYL (hes related family bHLH transcription factor with YRPW motif like)

Weak evidence from PAR-CLIP, PMID 24398324 (1):
- FBXL5 (F-box and leucine rich repeat protein 5)

Weak evidence from PAR-CLIP, PMID 26701625 (4):
- VASH1 (vasohibin 1)
- PRR14L (proline rich 14 like)
- DOT1L (DOT1 like histone lysine methyltransferase)
- GPR61 (G protein-coupled receptor 61)

Weak evidence from PAR-CLIP, PMID 27292025 (34):
AK3, ARFGEF3, BRMS1L, CEP97, CGNL1, CLPB, COQ7, DOCK11, ETFDH, EXOSC2, GPBP1, GPR75, GTF3C6, GTPBP10, IFT22, ITGA2, MLXIP, MSRB1, ORC1, PIK3CB, POLD4, QSOX1, ROMO1, RPL10A, SACK1F,
SEC14L4, SIGLEC6, SIGLEC9, SPIB, TARS2, TIRAP, TPRG1L, WDR17, ZNF226

microRNA: hsa-miR-6787-3p
